Organism: African swine fever virus (isolate Pig/Kenya/KEN-50/1950) (ASFV)

Sub-pathway: geranyl diphosphate from dimethylallyl diphosphate and isopentenyl diphosphate
Step 1 of 1: Trans-prenyltransferase, gene Ken-086, UniProt P0C9E2, EC 2.5.1.-, 2.5.1.1, 2.5.1.29, 2.5.1.10
  isopentenyl diphosphate + dimethylallyl diphosphate = (2E)-geranyl diphosphate + diphosphate [RHEA:22408]
  isopentenyl diphosphate + (2E)-geranyl diphosphate = (2E,6E)-farnesyl diphosphate + diphosphate [RHEA:19361]
  isopentenyl diphosphate + (2E,6E)-farnesyl diphosphate = (2E,6E,10E)-geranylgeranyl diphosphate + diphosphate [RHEA:17653]
  isopentenyl diphosphate + (2E,6E,10E)-geranylgeranyl diphosphate = (2E,6E,10E,14E)-geranylfarnesyl diphosphate + diphosphate [RHEA:25694]
  Cofactors: Mg(2+)
  Location: Host endoplasmic reticulum. Host membrane; Single-pass membrane protein
  Function: Trans-prenyltransferase that catalyzes the sequential condensation of isopentenyl diphosphate (IPP) with different allylic diphosphates, such as dimethylallyl diphosphate (DMAPP), geranyl diphosphate (GPP), farnesyl diphosphate (FPP) and geranylgeranyl diphosphate (GGPP), farnesyl diphosphate being the best allylic substrate.

Pathway: geranyl diphosphate biosynthesis (isoprenoid biosynthesis) in African swine fever virus (isolate Pig/Kenya/KEN-50/1950) (ASFV).
